Pathway: UMP biosynthesis via de novo pathway
Organism: Eremothecium gossypii (strain ATCC 10895 / CBS 109.51 / FGSC 9923 / NRRL Y-1056) (Yeast) (Ashbya gossypii)

Class: Pyrimidine metabolism

Sub-pathway: orotate from (S)-dihydroorotate (quinone route)
Step 1 of 1: Dihydroorotate dehydrogenase (quinone), mitochondrial, gene URA9 (ACL035C), UniProt Q75CE1, EC 1.3.5.2
  (S)-dihydroorotate + a quinone = orotate + a quinol [RHEA:30187]
  Cofactors: FMN
  Location: Mitochondrion inner membrane; Single-pass membrane protein
  Function: Catalyzes the conversion of dihydroorotate to orotate with quinone as electron acceptor.

Sub-pathway: UMP from orotate
Step 2 of 2: Orotidine 5'-phosphate decarboxylase, gene URA3 (AEL059W), UniProt Q757S1, EC 4.1.1.23
  orotidine 5'-phosphate + H(+) = UMP + CO2 [RHEA:11596]
